CRC1 (SGD:S000005626)
GO-CAM causal activity model. Organism: Saccharomyces cerevisiae S288C.

Annotated activities:
- CRC1 has carnitine:O-acyl-L-carnitine antiporter activity; part of carnitine transmembrane transport [direct assay: PMID 10545096]
- CRC1 acts in fatty acid metabolic process [direct assay: PMID 10545096]
Other statements:
- CRC1 (located in mitochondrial inner membrane) [direct assay: PMID 10545096]
- CRC1 (located in mitochondrion) [high throughput direct assay: PMID 14576278]